Proposition of an ABAR-Mediated Signaling Model.(A) A model of functional domains in ABAR molecule
The Mg-Chelatase H Subunit of Arabidopsis Antagonizes a Group of WRKY Transcription Repressors to Relieve ABA-Responsive Genes of Inhibition. Yi Shang, et al. Plant Cell. 2010 Jun;22(6):1909-1935. PMC2910980, F12

Proposition of an ABAR-Mediated Signaling Model.(A) A model of functional domains in ABAR molecule. Numbers of the amino acid residues are shown in the molecule. See text for the model.(B) A model of ABAR-mediated signaling pathway. The symbol <?> indicates an unknown factor or signaling cascade that may repress the WRKY40 gene expression. Note that ABAR interacts with WRKY40 in the absence or low levels of ABA, and ABA at high levels promotes this bimolecular interaction and triggers downstream signaling cascade. See text for this model in detail.
